WDYHV1: innate immunity interactions
Curated in InnateDB. Organism: Homo sapiens.

- ASL interacts with WDYHV1 (physical association). two hybrid, PMID 25416956
- BIRC2 interacts with WDYHV1 (physical association). two hybrid, PMID 25416956
- BLMH interacts with WDYHV1 (physical association). two hybrid, PMID 25416956
- WDYHV1 interacts with ACTB (physical association). two hybrid, PMID 25416956
- WDYHV1 interacts with ACTG1 (physical association). two hybrid, PMID 25416956